EZH2+SUZ12
Organism: Homo sapiens
Identifier: complex of Q15022_Q15910

Regulation collected from pathway and interaction resources:
MAPK14 (Mitogen-activated protein kinase 14) activates EZH2+SUZ12 [SIGNOR; PMID 21902831]

Intercellular roles and location: intracellular